dihydro-ML-236C-[compactin nonaketide synthase] + H2O = holo-[compactin nonaketide synthase] + dihydro-ML-236C carboxylate + H(+)
Rhea reaction RHEA:57616

Participants:
- dihydro-ML-236C-[compactin nonaketide synthase]: GENERIC:14941; reactive part O-[S-(4a,5-dihydro-ML-236C carboxy)pantetheine-4'-phosphoryl]-L-serine residue (CHEBI:142039)
- H2O [water]: CHEBI:15377; formula H2O, charge 0; SMILES O
- holo-[compactin nonaketide synthase]: GENERIC:14940; reactive part O-(pantetheine-4'-phosphoryl)-L-serine residue (CHEBI:64479)
- dihydro-ML-236C carboxylate [4a,5-dihydro-ML-236C carboxylate]: CHEBI:142045; formula C18H29O4, charge -1; SMILES C[C@H]1C=C[C@H]2CCCC[C@@H]2[C@H]1CC[C@@H](O)C[C@@H](O)CC(=O)[O-]
- H(+) [hydron]: CHEBI:15378; formula H, charge 1; SMILES [H+]
Reaction SMILES (left to right): *N[C@@H](COP(=O)([O-])OCC(C)(C)[C@@H](O)C(=O)NCCC(=O)NCCSC(=O)C[C@H](O)C[C@H](O)CC[C@H]1[C@@H](C)/C=C\[C@@]2([H])CCCC[C@]12[H])C(*)=O.[H]O[H]>>*N[C@@H](COP(=O)([O-])OCC(C)(C)[C@@H](O)C(=O)NCCC(=O)NCCS)C(*)=O.[H][C@@]12/C=C\[C@H](C)[C@H](CC[C@@H](O)C[C@@H](O)CC(=O)[O-])[C@@]1([H])CCCC2.[H+]
Status: approved, chemically balanced.

Enzymes curated in Swiss-Prot (1 proteins, 1 organisms):
- Penicillium citrinum: mlcF, Esterase mlcF (Q8J0F8; curator inference)

Literature: PMID:15034683, PMID:12172803
